Reaction: linoelaidic acid + acyl carrier protein = Linoelaidic acid ACP (all trans) + H2O
Not balanced or not checked.
Compounds:
- linoelaidic acid (MNXM1108070; chebi:75108), C18H32O2, charge 0, SMILES CCCCC/C=C/C/C=C/CCCCCCCC(=O)O
- acyl carrier protein (named as in the source reaction)
- Linoelaidic acid ACP (all trans) (MNXM19074; biggM:lneldcACP)
- H2O (WATER; mnx:WATER), H2O, charge 0, SMILES [H]O[H]

The same reaction in each source database:
- BiGG: Acyl carrier protein + H+ + Linoelaidic acid (all trans C18:2) = H2O H2O + Linoelaidic acid ACP (all trans)

Names: Fatty-acyl-ACP hydrolase

Source identifiers: BiGG FA1822ACPH
MetaNetX MNXR99117
